ITGB4
Organism: Homo sapiens

Complexes listed under this subunit:
- ITGB4 x3, PLEC x2 [PDB; PDB:4q58, PDB:3f7p]
- ITGB4 x2 [PDB; PDB:3fso, PDB:3h6a, PDB:4wtw, PDB:3f7q, PDB:1qg3, PDB:3fq4]
- S1PR1-c-Met-ITGB4 complex, HGF- or S1P-induced: MET, ITGB4, S1PR1 [CORUM; PMID 23212923]